Possible Homo sapiens genes, matched automatically to the figure's text: TSLP, IL4, CD4, TH
Possible Mus musculus genes, matched automatically to the figure's text: Tslp, Il4, Cd4, Th

Caption: Putative mechanisms of action of QAC. According to the literature, QAC have been reported in contact dermatitis (A) and in asthma (B). They own irritant properties (A1,B1), but have also been described as sensitizers (A2,B2). Other reports attribute adjuvant effect to QAC (C). (A1) In the irritant induced-contact dermatitis mechanism, QAC alter the skin by the production of ROS and the activation of the AA pathway. (A2) QAC can also activate the immune system in allergic contact dermatitis, by triggering a specific cellular response, with the recruitment of CD4+ and CD8+ T cells in the skin. ILC2 have also been reported in the pathophysiology and anti-QA specific IgE have also been described in response to QAC applied on the skin. (B1) Asthma symptoms of QAC can be attributed to irritant mechanisms, by the production of ROS, epithelial shedding, cell necrosis, the recruitment of neutrophils and macrophages and the release of proinflammatory cytokines. Direct histamine release has also been described. (B2) Allergic asthma is mediated by a specific immune response, mediated by Th2 lymphocytes, leading to the production of anti-QA specific IgE, the degranulation of mast cells and the recruitment of eosinophils. (C). The adjuvant effect is described as the increase of the allergenicity of other compounds. AA, arachidonic acid; DC, dendritic cell; DLN, draining lymph node; ILC2, type-2 innate lymphoid cells; LB, B lymphocytes; LT, T lymphocytes; QA, quaternary ammonium; QAC, quaternary ammonium compound; ROS, reactive oxygen species; Th, helper T cell; TSLP, thymic stromal lymphopoietin.
Paper: Quaternary ammonium compounds in hypersensitivity reactions. Marine Peyneau, et al. Front Toxicol. 2022;4:973680. PMC9534575, F2
Pathway figure: Quaternary ammonium compounds in hypersensitivity reactions
